GUSBP11 (Homo sapiens): relations recorded in Comparative Toxicogenomics Database
Gene-to-gene relations here were derived automatically, often by joining two papers through a shared chemical. They need not mean that one gene acts on the other.

GUSBP11 has its expression controlled by INS [PMID 28628672].
GUSBP11 is affected by 17beta-estradiol [PMID 21632981]; 2,3,7,8-tetrachlorodibenzodioxine [PMID 21632981]; 3-isobutyl-1-methyl-7H-xanthine [PMID 28628672]; 4,4'-sulfonyldiphenol [PMID 28628672]; N,N-diethyl-m-toluamide [PMID 28991164]; benzo[a]pyrene [PMID 27901495]; bisphenol A [PMID 31601247]; butanal [PMID 26079696]; dexamethasone [PMID 28628672]; diuron [PMID 35967413]; fipronil [PMID 28991164]; indometacin [PMID 28628672]; potassium chromate [PMID 22714537]; quercetin [PMID 21632981]; sunitinib [PMID 31533062]; valproic acid [PMID 29154799].